Organism: Homo sapiens
Source: HumanCyc 17.1

Reactions in order:
1. H+ + 7,8-dihydrobiopterin + NADH => tetrahydrobiopterin + NAD+ (EC 1.5.1.-)
   enzyme: Dihydropteridine reductase, encoded by QDPR. Note: The subunit molecular mass was determined by SDS-PAGE [PMID 7317032].
   enzyme: dihydropteridine reductase, encoded by QDPR; inhibited by Co2+, p-chloromercuribenzoate, 5,5'-dithio-bis-2-nitrobenzoate, Hg2+; evidence: experimental, PMID 7317032. Note: This enzyme catalyzes the NADH-mediated reduction of biopterin (quinoid dihydrobipoterin) to tetrahydrobiopterin. A deficiency of this enzyme leads to hyperphenylalaninemia. Active recombinant enzyme has been expressed in COS cells and in Escherichia coli [PMID 3033643, 2673215]. The native molecular mass of the enzyme purified from human liver was determined by gel filtration chromatography [PMID 7317032]. The crystal structure of the recombinant human enzyme has been determined [PMID 8262916].
   follows step 3
2. tetrahydrobiopterin + L-phenylalanine + oxygen => L-tyrosine + 4α-hydroxy-tetrahydrobiopterin (EC 1.14.16.1)
   enzyme: Phenylalanine-4-hydroxylase, encoded by PAH. Note: The subunit molecular mass was determined by SDS-PAGE [PMID 3298976].
   enzyme: phenylalanine hydroxylase, encoded by PAH; cofactors: tetrahydrobiopterin; activated by L-phenylalanine (allosteric); evidence: experimental, PMID 3298976. Note: Phenylalanine hydroxylase catalyzes the oxidation of phenylalanine to tyrosine. A deficiency of phenylalanine hydroxylase in humans causes the majority of cases of the inherited metabolic disorder phenylketonuria [PMID 9637722]. Regulation by substrate L-phenylalanine (an allosteric activator), electron donor tetrahydrobiopterin (a negative effector), and serine phosphorylation, has been studied for the tetrameric, recombinant human enzyme expressed in Escherichia coli [PMID 12603331]. The catalytic mechanism of the human enzyme has also been studied [PMID 15917086]. Phenylalanine hydroxylase is a member of the family of tetrahydrobiopterin dependent aromatic amino acid hydroxylases that includes tyrosine hydroxylase and tryptophan hydroxylase. They are non-heme, ferrous iron containing enzymes. The eukaryotic enzymes are homotetramers containing an N-terminal regulatory domain, a catalytic domain, and a C-terminal tetramerization domain (reviewed in [PMID 14640675]). In mammals phenylalanine hydroxylase is a liver enzyme that catalyzes the degradation of excess dietary phenylalanine. The crystal structure of the catalytic domain of the human enzyme has been determined [PMID 11718561]. The native molecular mass was determined by gel filtration chromatography [PMID 3298976].
3. 4α-hydroxy-tetrahydrobiopterin => H2O + 7,8-dihydrobiopterin (EC 4.2.1.96)
   enzyme: Pterin-4-alpha-carbinolamine dehydratase 2, encoded by PCBD2
   enzyme: Pterin-4-alpha-carbinolamine dehydratase, encoded by PCBD1; located in cytoplasm. Note: The subunit molecular mass was determined by SDS-PAGE [PMID 8444860].
   enzyme: pterin-4α-carbinolamine dehydratase, encoded by PCBD1; evidence: experimental, PMID 8444860. Note: This is a bifunctional protein that serves as a metabolic enzyme, as well as a mammalian transcriptional coactivator. It catalyzes the dehydration of 4α-hydroxy-tetrahydrobiopterin to biopterin (quinoid dihydrobiopterin), and functions as a dimerization cofactor for hepatocyte nuclear factor 1α, a liver-specific transcription factor. A deficiency of this enzyme is associated with hyperphenylalaninemia ([PMID 1465414] and in [PMID 8618906, 7763270, 8897596]. The Km value given here is for the nautral substrate 4α-hydroxy-tetrahydrobiopterin. It was determined for the purified recombinant human enzyme expressed in Escherichia coli. The enzyme showed non-Michaelis-Menten, sigmoid kinetics with a Hill coefficient of 1.8 [PMID 8618906]. The enzyme has been purified from human liver. The native molecular mass was determined by gel filtration chromatography [PMID 8444860]. The crystal structure of the rat enzyme has been determined [PMID 8897596]. This is a bifunctional protein that serves as a metabolic enzyme, as well as a mammalian transcriptional coactivator [PMID 8444860].

Genes (4): QDPR, PAH, PCBD2, PCBD1

This is the pathway phenylalanine degradation I (aerobic)

Identifier: PHENYLALANINE-DEG1-PWY
Pathway class: L-phenylalanine Degradation
Evidence: computational, experimental
References: PMID 14640675

Summary:
L-phenylalanine degradation involves its initial hydroxylation to L-tyrosine by phenylalanine 4-monooxygenase. This is followed by degradation of L-tyrosine by an organism-specific pathway, such as that shown in the pathway link above. phenylalanine 4-monooxygenase is the rate-limiting step in this entire pathway (in [PMID 11718561]). Its cofactor, 5,6,7,8-tetrahydrobiopterin, is regenerated from 4a-hydroxy-L-erythro-5,6,7,8-tetrahydrobiopterin via a 7,8-dihydrobiopterin, by the enzymes pterin-4α-carbinolamine dehydratase and dihydropteridine reductase. These three enzymes together form the phenylalanine hydroxylating system. The phenylalanine 4-monooxygenase enzyme has been well characteriaed mechanistically and structurally in humans [PMID 14640675]. Formation of L-tyrosine by phenylalanine hydroxylase also leads to the biosynthesis of catecholamines, as shown in MetaCyc pathway catecholamine biosynthesis. A deficiency of phenylalanine hydroxylase in humans causes the majority of cases of the inherited metabolic disorder phenylketonuria.
